METTL16 (Homo sapiens): relations recorded in Comparative Toxicogenomics Database
Gene-to-gene relations here were derived automatically, often by joining two papers through a shared chemical. They need not mean that one gene acts on the other.

METTL16 has its state changed by AQP7 [PMID 11972053, 32406909]; AQP9 [PMID 11972053, 19341753, 32406909]; AS3MT [PMID 28537708, 32406909]; CTSL [PMID 23968587, 32406909]; GSTO1 [PMID 16930657, 32406909]; OGA; PNP [PMID 12928150, 19248796, 32406909]; SLCO1B1 [PMID 16479312, 32406909].
METTL16 is affected by Aflatoxin B2 alpha [PMID 30157460]; CGP 52608 [PMID 28238834]; FR900359 [PMID 37730182]; Resveratrol [PMID 23557933]; aflatoxin B1 [PMID 27153756, 30157460]; arsenite(3-) [PMID 32406909]; benzo[e]pyrene [PMID 30157460]; cisplatin [PMID 27392435]; clothianidin [PMID 31626844]; disodium selenite [PMID 18175754]; doxorubicin [PMID 29803840]; enzyme inhibitor [PMID 23301498]; formaldehyde [PMID 20655997, 23649840]; geldanamycin [PMID 26705709]; lead(0) [PMID 19921347]; methapyrilene [PMID 30157460]; ozone [PMID 35430440]; potassium chromate [PMID 22714537]; ribonucleotide; torcetrapib [PMID 23228038]; trichostatin A [PMID 28542535]; valproic acid [PMID 23179753, 25979313].
METTL16 is in a complex with G3BP1; RORA.